Pathway figure: Action of xanthine derivatives as inhibitor for regulating the catalytic action of PDEs in signal transduction pathway
Paper: Xanthine scaffold: scope and potential in drug development. Nivedita Singh, et al. Heliyon. 2018 Oct;4(10):e00829. PMC6174542, F7
